A drug

[Properties]
* Formula: C28H29F5O3
* Exact mass: 508.2037
* Mol weight: 508.52

[Efficacy]
* Antineoplastic, Progesterone receptor antagonist

[Targets]
* NR3C3 (PGR)

[Pathways of the targets]
* Estrogen signaling pathway (hsa04915)

[Class]
* Hormonal agent
* DG01667  Progesterone receptor antagonist

The drug described above: Lonaprisan (USAN/INN)
KEGG drug D10016

[Classification]
* Drug groups > Hormonal agent > DG01667  Progesterone receptor antagonist
* Target-based classification of drugs > Nuclear receptors > Estrogen like receptors > 3-Ketosteroid receptor > NR3C3 (PGR)

[Comment]
* Treatment of progesterone receptor positive breast cancer

[Cross-references]
* CAS: 211254-73-8
* PubChem: 135626737
* LigandBox: D10016
